Identification of Distinct Glycoforms of IgA1 in Plasma from Patients with Immunoglobulin A (IgA) Nephropathy and Healthy Individuals
Identification of Distinct Glycoforms of IgA1 in Plasma from Patients with Immunoglobulin A (IgA) Nephropathy and Healthy Individuals. Sylvain Lehoux, et al. Mol Cell Proteomics. 2014 Nov;13(11):3097-3113. PMC4223494, F1

The O-glycosylation of proteins in hematopoietic cells: Mucin-type O-glycosylation of proteins initiates mainly in the Golgi when polypeptide α-GalNAc-transferases (ppGalNAcTs) transfer GalNAc from UDP-Gal to Ser/Thr on a protein going through the secretory pathway to form Tn antigen (GalNAcα-Ser/Thr). Tn antigen is normally further modified by the T-synthase (Core 1 β3GalT) which transfers Gal from UDP-Gal to GalNAcα-Ser/Thr in a protein to form core 1 (T antigen) in all cell types. Cosmc is the specific molecular chaperone for the T-synthase. In all cell types, the T antigen is usually sialylated by ST3Gal-I, which transfers the N-acetylneuraminic acid (sialic acid) from CMP-Neu5Ac to form α3sialyl Core 1 (Neu5Acα2,3Galβ1,3GalNAcα-Ser/Thr), which can be further sialylated by ST6GalNAc-II to form di-sialyl Core 1 [Neu5Acα2,3Galβ1,3(Neu5Acα2,6)GalNAcα-Ser/Thr] structures. In hematopoietic cells, besides synthesis of sialyl core 1 structures, the T antigen is usually further modified by core 2 β6-N-acetylglucosaminyltransferase (C2GnT) to form Core 2 [Galβ1,3(GlcNAcβ1,6)GalNAcα-Ser/Thr] based O-glycans. Mutations in Cosmc or loss of T-synthase activity results in pathological expression of Tn and/or STn antigens. The STn antigen (Neu5Acα2,6GalNAcα-Ser/Thr) results from the actions of ST6GalNAc-I, which transfers Neu5Ac from CMP-Neu5Ac to the Tn antigen. Because of poor efficiency of ST6GalNAc-I, it is likely that only very high expression of ST6GalNAc-I could outcompete functional T-synthase to result in pathologic STn expression in the absence of corresponding Tn expression.
